Pathway figure: Kinase pathways deregulated in Philadelphia chromosome (Ph)-like acute lymphoblastic leukemia (ALL)
Paper: Pediatric acute lymphoblastic leukemia. Hiroto Inaba, et al. Haematologica. 2020 Nov 1;105(11):2524-2539. PMC7604619, F3
Text mining of the figure suggests these Homo sapiens genes: EPO, FLT3, IL2RB, JAK1, JAK2, NRAS, KRAS, POR, LYN, FGFR1, ABL1, ABL2, PDGFRA, PDGFRB, NTRK3, BCL2, CRKL, MTOR, SH2B3, ZMYM2

Caption: Kinase pathways deregulated in Philadelphia chromosome (Ph)-like acute lymphoblastic leukemia (ALL). The diverse signaling alterations observed in Ph-like ALL are grouped into JAK-STAT activating lesions (most commonly CRLF2 rearrangement, but also JAK mutation and rearrangement, IL7R mutation, truncating rearrangements of EPOR, and SH2B3 deletion/mutation), rearrangements involving ABL-class tyrosine kinases; rearrangements of genes encoding other kinases (FGFR1, NTRK3, FLT3), and Ras pathway mutations. Ras pathway mutations are not restricted to Ph-like ALL and are observed in other subtypes of leukemia (e.g., hyperdiploid ALL, PAX5 P80R ALL). They are also observed as co-mutations in a proportion of cases with CRLF2 rearrangements. These alterations typically activate the logical downstream signaling pathway, as well as other pathways that serve as additional avenues for therapeutic intervention (e.g., PI3K, BCL2).
